Heterotrimeric GPCR signaling pathway (through_G alpha s_ACs_PKA_BRaf_and_ERKcascade)(canonical) ( GPCR signaling (G alpha s, PKA and ERK) ) (part 13 of 13)
Source: INOH, through Pathway Commons. Organism: Homo sapiens.
Pathway Commons derived these pairs by rule from the database's reactions. Any PMIDs belong to those reactions, and may not test the pair. Where INOH names a whole class, such as kinases, every member is listed, tested or not.

Network:
Found in complexes with one another: GRM7, INHA [PMID 14734786].
Found in complexes with one another: GRM7, INHBA [PMID 14734786].
Found in complexes with one another: GRM7, INHBB [PMID 14734786].
Found in complexes with one another: GRM7, INHBC [PMID 14734786].
Found in complexes with one another: GRM7, INHBE [PMID 14734786].
Found in complexes with one another: GRM7, INS [PMID 14734786].
Found in complexes with one another: GRM7, JAG1 [PMID 14734786].
Found in complexes with one another: GRM7, JAG2 [PMID 14734786].
Found in complexes with one another: GRM7, KITLG [PMID 14734786].
Found in complexes with one another: GRM7, KNG1 [PMID 14734786].
Found in complexes with one another: GRM7, LEP [PMID 14734786].
Found in complexes with one another: GRM7, LHB [PMID 14734786].
Found in complexes with one another: GRM7, LIF [PMID 14734786].
Found in complexes with one another: GRM7, LTA [PMID 14734786].
Found in complexes with one another: GRM7, MLN [PMID 14734786].
Found in complexes with one another: GRM7, MSTN [PMID 14734786].
Found in complexes with one another: GRM7, NDP [PMID 14734786].
Found in complexes with one another: GRM7, NGF [PMID 14734786].
Found in complexes with one another: GRM7, NODAL [PMID 14734786].
Found in complexes with one another: GRM7, NPPA [PMID 14734786].
Found in complexes with one another: GRM7, NPY [PMID 14734786].
Found in complexes with one another: GRM7, NRG1 [PMID 14734786].
Found in complexes with one another: GRM7, NRG2 [PMID 14734786].
Found in complexes with one another: GRM7, NRG3 [PMID 14734786].
Found in complexes with one another: GRM7, NRG4 [PMID 14734786].
Found in complexes with one another: GRM7, NTF3 [PMID 14734786].
Found in complexes with one another: GRM7, NTF4 [PMID 14734786].
Found in complexes with one another: GRM7, OXT [PMID 14734786].
Found in complexes with one another: GRM7, PDGFA [PMID 14734786].
Found in complexes with one another: GRM7, PDGFB [PMID 14734786].
Found in complexes with one another: GRM7, POMC [PMID 14734786].
Found in complexes with one another: GRM7, PPY [PMID 14734786].
Found in complexes with one another: GRM7, PRL [PMID 14734786].
Found in complexes with one another: GRM7, PRLH [PMID 14734786].
Found in complexes with one another: GRM7, PYY [PMID 14734786].
Found in complexes with one another: GRM7, SCT [PMID 14734786].
Found in complexes with one another: GRM7, SHH [PMID 14734786].
Found in complexes with one another: GRM7, SST [PMID 14734786].
Found in complexes with one another: GRM7, TAC1 [PMID 14734786].
Found in complexes with one another: GRM7, TAC3 [PMID 14734786].
Found in complexes with one another: GRM7, TGFA [PMID 14734786].
Found in complexes with one another: GRM7, TGFB1 [PMID 14734786].
Found in complexes with one another: GRM7, TGFB2 [PMID 14734786].
Found in complexes with one another: GRM7, TGFB3 [PMID 14734786].
Found in complexes with one another: GRM7, THPO [PMID 14734786].
Found in complexes with one another: GRM7, TNF [PMID 14734786].
Found in complexes with one another: GRM7, TNFSF10 [PMID 14734786].
Found in complexes with one another: GRM7, TRH [PMID 14734786].
Found in complexes with one another: GRM7, TSHB [PMID 14734786].
Found in complexes with one another: GRM7, TXLNA [PMID 14734786].
Found in complexes with one another: GRM7, VEGFA [PMID 14734786].
Found in complexes with one another: GRM7, VEGFB [PMID 14734786].
Found in complexes with one another: GRM7, VEGFC [PMID 14734786].
Found in complexes with one another: GRM7, VEGFD [PMID 14734786].
Found in complexes with one another: GRM7, VIP [PMID 14734786].
Found in complexes with one another: GRM7, WNT1 [PMID 14734786].
Found in complexes with one another: GRM7, WNT10A [PMID 14734786].
Found in complexes with one another: GRM7, WNT10B [PMID 14734786].
Found in complexes with one another: GRM7, WNT11 [PMID 14734786].
Found in complexes with one another: GRM7, WNT16 [PMID 14734786].
Found in complexes with one another: GRM7, WNT2 [PMID 14734786].
Found in complexes with one another: GRM7, WNT2B [PMID 14734786].
Found in complexes with one another: GRM7, WNT3 [PMID 14734786].
Found in complexes with one another: GRM7, WNT3A [PMID 14734786].
Found in complexes with one another: GRM7, WNT4 [PMID 14734786].
Found in complexes with one another: GRM7, WNT5A [PMID 14734786].
Found in complexes with one another: GRM7, WNT5B [PMID 14734786].
Found in complexes with one another: GRM7, WNT6 [PMID 14734786].
Found in complexes with one another: GRM7, WNT7A [PMID 14734786].
Found in complexes with one another: GRM7, WNT7B [PMID 14734786].
Found in complexes with one another: GRM7, WNT8A [PMID 14734786].
Found in complexes with one another: GRM7, WNT8B [PMID 14734786].
Found in complexes with one another: GRM7, WNT9A [PMID 14734786].
Found in complexes with one another: GRM7, WNT9B [PMID 14734786].
Found in complexes with one another: GNAS, GNB3, GNGT2, GRM8 [PMID 14734786].
Found in complexes with one another: GNB5, GRM8 [PMID 14734786].
Found in complexes with one another: AGT, GRM8 [PMID 14734786].
Found in complexes with one another: AREG, GRM8 [PMID 14734786].
Found in complexes with one another: AVP, GRM8 [PMID 14734786].
Found in complexes with one another: BDNF, GRM8 [PMID 14734786].
Found in complexes with one another: BMP10, GRM8 [PMID 14734786].
Found in complexes with one another: BMP15, GRM8 [PMID 14734786].
Found in complexes with one another: BMP2, GRM8 [PMID 14734786].
Found in complexes with one another: BMP3, GRM8 [PMID 14734786].
Found in complexes with one another: BMP4, GRM8 [PMID 14734786].
Found in complexes with one another: BMP5, GRM8 [PMID 14734786].
Found in complexes with one another: BMP6, GRM8 [PMID 14734786].
Found in complexes with one another: BMP7, GRM8 [PMID 14734786].
Found in complexes with one another: BMP8B, GRM8 [PMID 14734786].
Found in complexes with one another: BTC, GRM8 [PMID 14734786].
Found in complexes with one another: CALCA, GRM8 [PMID 14734786].
Found in complexes with one another: CALCB, GRM8 [PMID 14734786].
Found in complexes with one another: CCK, GRM8 [PMID 14734786].
Found in complexes with one another: CD40LG, GRM8 [PMID 14734786].
Found in complexes with one another: CD80, GRM8 [PMID 14734786].
Found in complexes with one another: CD86, GRM8 [PMID 14734786].
Found in complexes with one another: CGA, GRM8 [PMID 14734786].
Found in complexes with one another: CRH, GRM8 [PMID 14734786].
Found in complexes with one another: CSF2, GRM8 [PMID 14734786].
Found in complexes with one another: CSF3, GRM8 [PMID 14734786].
Found in complexes with one another: CXCL8, GRM8 [PMID 14734786].
Found in complexes with one another: DBI, GRM8 [PMID 14734786].
Found in complexes with one another: DHH, GRM8 [PMID 14734786].
Found in complexes with one another: DLL1, GRM8 [PMID 14734786].
Found in complexes with one another: DLL3, GRM8 [PMID 14734786].
Found in complexes with one another: DLL4, GRM8 [PMID 14734786].
Found in complexes with one another: EDN1, GRM8 [PMID 14734786].
Found in complexes with one another: EDN2, GRM8 [PMID 14734786].
Found in complexes with one another: EDN3, GRM8 [PMID 14734786].
Found in complexes with one another: EGF, GRM8 [PMID 14734786].
Found in complexes with one another: EPO, GRM8 [PMID 14734786].
Found in complexes with one another: EREG, GRM8 [PMID 14734786].
Found in complexes with one another: FASLG, GRM8 [PMID 14734786].
Found in complexes with one another: FGF1, GRM8 [PMID 14734786].
Found in complexes with one another: FGF10, GRM8 [PMID 14734786].
Found in complexes with one another: FGF11, GRM8 [PMID 14734786].
Found in complexes with one another: FGF13, GRM8 [PMID 14734786].
Found in complexes with one another: FGF14, GRM8 [PMID 14734786].
Found in complexes with one another: FGF16, GRM8 [PMID 14734786].
Found in complexes with one another: FGF17, GRM8 [PMID 14734786].
Found in complexes with one another: FGF18, GRM8 [PMID 14734786].
Found in complexes with one another: FGF19, GRM8 [PMID 14734786].
Found in complexes with one another: FGF2, GRM8 [PMID 14734786].
Found in complexes with one another: FGF20, GRM8 [PMID 14734786].
Found in complexes with one another: FGF21, GRM8 [PMID 14734786].
Found in complexes with one another: FGF22, GRM8 [PMID 14734786].
Found in complexes with one another: FGF23, GRM8 [PMID 14734786].
Found in complexes with one another: FGF3, GRM8 [PMID 14734786].
Found in complexes with one another: FGF4, GRM8 [PMID 14734786].
Found in complexes with one another: FGF5, GRM8 [PMID 14734786].
Found in complexes with one another: FGF6, GRM8 [PMID 14734786].
Found in complexes with one another: FGF7, GRM8 [PMID 14734786].
Found in complexes with one another: FGF8, GRM8 [PMID 14734786].
Found in complexes with one another: FGF9, GRM8 [PMID 14734786].
Found in complexes with one another: FSHB, GRM8 [PMID 14734786].
Found in complexes with one another: GAL, GRM8 [PMID 14734786].
Found in complexes with one another: GAST, GRM8 [PMID 14734786].
Found in complexes with one another: GCG, GRM8 [PMID 14734786].
Found in complexes with one another: GDF10, GRM8 [PMID 14734786].
Found in complexes with one another: GDF11, GRM8 [PMID 14734786].
Found in complexes with one another: GDF2, GRM8 [PMID 14734786].
Found in complexes with one another: GDF3, GRM8 [PMID 14734786].
Found in complexes with one another: GDF5, GRM8 [PMID 14734786].
Found in complexes with one another: GDF6, GRM8 [PMID 14734786].
Found in complexes with one another: GDF7, GRM8 [PMID 14734786].
Found in complexes with one another: GDF9, GRM8 [PMID 14734786].
Found in complexes with one another: GDNF, GRM8 [PMID 14734786].
Found in complexes with one another: GH1, GRM8 [PMID 14734786].
Found in complexes with one another: GHRH, GRM8 [PMID 14734786].
Found in complexes with one another: GIP, GRM8 [PMID 14734786].
Found in complexes with one another: GNRH1, GRM8 [PMID 14734786].
Found in complexes with one another: GRM8, GRP [PMID 14734786].
Found in complexes with one another: GRM8, HBEGF [PMID 14734786].
Found in complexes with one another: GRM8, HGF [PMID 14734786].
Found in complexes with one another: GRM8, IFNA1 [PMID 14734786].
Found in complexes with one another: GRM8, IFNA10 [PMID 14734786].
Found in complexes with one another: GRM8, IFNA13 [PMID 14734786].
Found in complexes with one another: GRM8, IFNA14 [PMID 14734786].
Found in complexes with one another: GRM8, IFNA16 [PMID 14734786].
Found in complexes with one another: GRM8, IFNA17 [PMID 14734786].
Found in complexes with one another: GRM8, IFNA2 [PMID 14734786].
Found in complexes with one another: GRM8, IFNA21 [PMID 14734786].
Found in complexes with one another: GRM8, IFNA4 [PMID 14734786].
Found in complexes with one another: GRM8, IFNA5 [PMID 14734786].
Found in complexes with one another: GRM8, IFNA6 [PMID 14734786].
Found in complexes with one another: GRM8, IFNA7 [PMID 14734786].
Found in complexes with one another: GRM8, IFNA8 [PMID 14734786].
Found in complexes with one another: GRM8, IFNB1 [PMID 14734786].
Found in complexes with one another: GRM8, IFNG [PMID 14734786].
Found in complexes with one another: GRM8, IFNW1 [PMID 14734786].
Found in complexes with one another: GRM8, IGF1 [PMID 14734786].
Found in complexes with one another: GRM8, IGF2 [PMID 14734786].
Found in complexes with one another: GRM8, IHH [PMID 14734786].
Found in complexes with one another: GRM8, IL10 [PMID 14734786].
Found in complexes with one another: GRM8, IL11 [PMID 14734786].
Found in complexes with one another: GRM8, IL12A [PMID 14734786].
Found in complexes with one another: GRM8, IL12B [PMID 14734786].
Found in complexes with one another: GRM8, IL13 [PMID 14734786].
Found in complexes with one another: GRM8, IL15 [PMID 14734786].
Found in complexes with one another: GRM8, IL16 [PMID 14734786].
Found in complexes with one another: GRM8, IL17A [PMID 14734786].
Found in complexes with one another: GRM8, IL18 [PMID 14734786].
Found in complexes with one another: GRM8, IL1A [PMID 14734786].
Found in complexes with one another: GRM8, IL1B [PMID 14734786].
Found in complexes with one another: GRM8, IL3 [PMID 14734786].
Found in complexes with one another: GRM8, IL4 [PMID 14734786].
Found in complexes with one another: GRM8, IL5 [PMID 14734786].
Found in complexes with one another: GRM8, IL6 [PMID 14734786].
Found in complexes with one another: GRM8, IL7 [PMID 14734786].
Found in complexes with one another: GRM8, IL9 [PMID 14734786].
Found in complexes with one another: GRM8, INHA [PMID 14734786].
Found in complexes with one another: GRM8, INHBA [PMID 14734786].
Found in complexes with one another: GRM8, INHBB [PMID 14734786].
Found in complexes with one another: GRM8, INHBC [PMID 14734786].
Found in complexes with one another: GRM8, INHBE [PMID 14734786].
Found in complexes with one another: GRM8, INS [PMID 14734786].
Found in complexes with one another: GRM8, JAG1 [PMID 14734786].
Found in complexes with one another: GRM8, JAG2 [PMID 14734786].
Found in complexes with one another: GRM8, KITLG [PMID 14734786].
Found in complexes with one another: GRM8, KNG1 [PMID 14734786].
Found in complexes with one another: GRM8, LEP [PMID 14734786].
Found in complexes with one another: GRM8, LHB [PMID 14734786].
Found in complexes with one another: GRM8, LIF [PMID 14734786].
Found in complexes with one another: GRM8, LTA [PMID 14734786].
Found in complexes with one another: GRM8, MLN [PMID 14734786].
Found in complexes with one another: GRM8, MSTN [PMID 14734786].
Found in complexes with one another: GRM8, NDP [PMID 14734786].
Found in complexes with one another: GRM8, NGF [PMID 14734786].
Found in complexes with one another: GRM8, NODAL [PMID 14734786].
Found in complexes with one another: GRM8, NPPA [PMID 14734786].
Found in complexes with one another: GRM8, NPY [PMID 14734786].
Found in complexes with one another: GRM8, NRG1 [PMID 14734786].
Found in complexes with one another: GRM8, NRG2 [PMID 14734786].
Found in complexes with one another: GRM8, NRG3 [PMID 14734786].
Found in complexes with one another: GRM8, NRG4 [PMID 14734786].
Found in complexes with one another: GRM8, NTF3 [PMID 14734786].
Found in complexes with one another: GRM8, NTF4 [PMID 14734786].
Found in complexes with one another: GRM8, OXT [PMID 14734786].
Found in complexes with one another: GRM8, PDGFA [PMID 14734786].
Found in complexes with one another: GRM8, PDGFB [PMID 14734786].
Found in complexes with one another: GRM8, POMC [PMID 14734786].
Found in complexes with one another: GRM8, PPY [PMID 14734786].
Found in complexes with one another: GRM8, PRL [PMID 14734786].
Found in complexes with one another: GRM8, PRLH [PMID 14734786].
Found in complexes with one another: GRM8, PYY [PMID 14734786].
Found in complexes with one another: GRM8, SCT [PMID 14734786].
Found in complexes with one another: GRM8, SHH [PMID 14734786].
Found in complexes with one another: GRM8, SST [PMID 14734786].
Found in complexes with one another: GRM8, TAC1 [PMID 14734786].
Found in complexes with one another: GRM8, TAC3 [PMID 14734786].
Found in complexes with one another: GRM8, TGFA [PMID 14734786].
Found in complexes with one another: GRM8, TGFB1 [PMID 14734786].
Found in complexes with one another: GRM8, TGFB2 [PMID 14734786].
Found in complexes with one another: GRM8, TGFB3 [PMID 14734786].
Found in complexes with one another: GRM8, THPO [PMID 14734786].
Found in complexes with one another: GRM8, TNF [PMID 14734786].
Found in complexes with one another: GRM8, TNFSF10 [PMID 14734786].
Found in complexes with one another: GRM8, TRH [PMID 14734786].
Found in complexes with one another: GRM8, TSHB [PMID 14734786].
Found in complexes with one another: GRM8, TXLNA [PMID 14734786].
Found in complexes with one another: GRM8, VEGFA [PMID 14734786].
Found in complexes with one another: GRM8, VEGFB [PMID 14734786].
Found in complexes with one another: GRM8, VEGFC [PMID 14734786].
Found in complexes with one another: GRM8, VEGFD [PMID 14734786].
Found in complexes with one another: GRM8, VIP [PMID 14734786].
Found in complexes with one another: GRM8, WNT1 [PMID 14734786].
Found in complexes with one another: GRM8, WNT10A [PMID 14734786].
Found in complexes with one another: GRM8, WNT10B [PMID 14734786].
Found in complexes with one another: GRM8, WNT11 [PMID 14734786].
Found in complexes with one another: GRM8, WNT16 [PMID 14734786].
Found in complexes with one another: GRM8, WNT2 [PMID 14734786].
Found in complexes with one another: GRM8, WNT2B [PMID 14734786].
Found in complexes with one another: GRM8, WNT3 [PMID 14734786].
Found in complexes with one another: GRM8, WNT3A [PMID 14734786].
Found in complexes with one another: GRM8, WNT4 [PMID 14734786].
Found in complexes with one another: GRM8, WNT5A [PMID 14734786].
Found in complexes with one another: GRM8, WNT5B [PMID 14734786].
Found in complexes with one another: GRM8, WNT6 [PMID 14734786].
Found in complexes with one another: GRM8, WNT7A [PMID 14734786].
Found in complexes with one another: GRM8, WNT7B [PMID 14734786].
Found in complexes with one another: GRM8, WNT8A [PMID 14734786].
Found in complexes with one another: GRM8, WNT8B [PMID 14734786].
Found in complexes with one another: GRM8, WNT9A [PMID 14734786].
Found in complexes with one another: GRM8, WNT9B [PMID 14734786].
Found in complexes with one another: GNAS, GNB3, GNGT2, SMO [PMID 14734786].
Found in complexes with one another: GNB5, SMO [PMID 14734786].
Found in complexes with one another: AGT, SMO [PMID 14734786].
Found in complexes with one another: AREG, SMO [PMID 14734786].
Found in complexes with one another: AVP, SMO [PMID 14734786].
Found in complexes with one another: BDNF, SMO [PMID 14734786].
Found in complexes with one another: BMP10, SMO [PMID 14734786].
Found in complexes with one another: BMP15, SMO [PMID 14734786].
Found in complexes with one another: BMP2, SMO [PMID 14734786].
Found in complexes with one another: BMP3, SMO [PMID 14734786].
Found in complexes with one another: BMP4, SMO [PMID 14734786].
Found in complexes with one another: BMP5, SMO [PMID 14734786].
Found in complexes with one another: BMP6, SMO [PMID 14734786].
Found in complexes with one another: BMP7, SMO [PMID 14734786].
Found in complexes with one another: BMP8B, SMO [PMID 14734786].
Found in complexes with one another: BTC, SMO [PMID 14734786].
Found in complexes with one another: CALCA, SMO [PMID 14734786].
Found in complexes with one another: CALCB, SMO [PMID 14734786].
Found in complexes with one another: CCK, SMO [PMID 14734786].
Found in complexes with one another: CD40LG, SMO [PMID 14734786].
Found in complexes with one another: CD80, SMO [PMID 14734786].
Found in complexes with one another: CD86, SMO [PMID 14734786].
Found in complexes with one another: CGA, SMO [PMID 14734786].
Found in complexes with one another: CRH, SMO [PMID 14734786].
Found in complexes with one another: CSF2, SMO [PMID 14734786].
Found in complexes with one another: CSF3, SMO [PMID 14734786].
Found in complexes with one another: CXCL8, SMO [PMID 14734786].
Found in complexes with one another: DBI, SMO [PMID 14734786].
Found in complexes with one another: DHH, SMO [PMID 14734786].
Found in complexes with one another: DLL1, SMO [PMID 14734786].
Found in complexes with one another: DLL3, SMO [PMID 14734786].
Found in complexes with one another: DLL4, SMO [PMID 14734786].
Found in complexes with one another: EDN1, SMO [PMID 14734786].
Found in complexes with one another: EDN2, SMO [PMID 14734786].
Found in complexes with one another: EDN3, SMO [PMID 14734786].
Found in complexes with one another: EGF, SMO [PMID 14734786].
Found in complexes with one another: EPO, SMO [PMID 14734786].
Found in complexes with one another: EREG, SMO [PMID 14734786].
Found in complexes with one another: FASLG, SMO [PMID 14734786].
Found in complexes with one another: FGF1, SMO [PMID 14734786].
Found in complexes with one another: FGF10, SMO [PMID 14734786].
Found in complexes with one another: FGF11, SMO [PMID 14734786].
Found in complexes with one another: FGF13, SMO [PMID 14734786].
Found in complexes with one another: FGF14, SMO [PMID 14734786].
Found in complexes with one another: FGF16, SMO [PMID 14734786].
Found in complexes with one another: FGF17, SMO [PMID 14734786].
Found in complexes with one another: FGF18, SMO [PMID 14734786].
Found in complexes with one another: FGF19, SMO [PMID 14734786].
Found in complexes with one another: FGF2, SMO [PMID 14734786].
Found in complexes with one another: FGF20, SMO [PMID 14734786].
Found in complexes with one another: FGF21, SMO [PMID 14734786].
Found in complexes with one another: FGF22, SMO [PMID 14734786].
Found in complexes with one another: FGF23, SMO [PMID 14734786].
Found in complexes with one another: FGF3, SMO [PMID 14734786].
Found in complexes with one another: FGF4, SMO [PMID 14734786].
Found in complexes with one another: FGF5, SMO [PMID 14734786].
Found in complexes with one another: FGF6, SMO [PMID 14734786].
Found in complexes with one another: FGF7, SMO [PMID 14734786].
Found in complexes with one another: FGF8, SMO [PMID 14734786].
Found in complexes with one another: FGF9, SMO [PMID 14734786].
Found in complexes with one another: FSHB, SMO [PMID 14734786].
Found in complexes with one another: GAL, SMO [PMID 14734786].
Found in complexes with one another: GAST, SMO [PMID 14734786].
Found in complexes with one another: GCG, SMO [PMID 14734786].
Found in complexes with one another: GDF10, SMO [PMID 14734786].
Found in complexes with one another: GDF11, SMO [PMID 14734786].
Found in complexes with one another: GDF2, SMO [PMID 14734786].
Found in complexes with one another: GDF3, SMO [PMID 14734786].
Found in complexes with one another: GDF5, SMO [PMID 14734786].
Found in complexes with one another: GDF6, SMO [PMID 14734786].
Found in complexes with one another: GDF7, SMO [PMID 14734786].
Found in complexes with one another: GDF9, SMO [PMID 14734786].
Found in complexes with one another: GDNF, SMO [PMID 14734786].
Found in complexes with one another: GH1, SMO [PMID 14734786].
Found in complexes with one another: GHRH, SMO [PMID 14734786].
Found in complexes with one another: GIP, SMO [PMID 14734786].
Found in complexes with one another: GNRH1, SMO [PMID 14734786].
Found in complexes with one another: GRP, SMO [PMID 14734786].
Found in complexes with one another: HBEGF, SMO [PMID 14734786].
Found in complexes with one another: HGF, SMO [PMID 14734786].
Found in complexes with one another: IFNA1, SMO [PMID 14734786].
Found in complexes with one another: IFNA10, SMO [PMID 14734786].
Found in complexes with one another: IFNA13, SMO [PMID 14734786].
Found in complexes with one another: IFNA14, SMO [PMID 14734786].
Found in complexes with one another: IFNA16, SMO [PMID 14734786].
Found in complexes with one another: IFNA17, SMO [PMID 14734786].
Found in complexes with one another: IFNA2, SMO [PMID 14734786].
Found in complexes with one another: IFNA21, SMO [PMID 14734786].
Found in complexes with one another: IFNA4, SMO [PMID 14734786].
Found in complexes with one another: IFNA5, SMO [PMID 14734786].
Found in complexes with one another: IFNA6, SMO [PMID 14734786].
Found in complexes with one another: IFNA7, SMO [PMID 14734786].
Found in complexes with one another: IFNA8, SMO [PMID 14734786].
Found in complexes with one another: IFNB1, SMO [PMID 14734786].
Found in complexes with one another: IFNG, SMO [PMID 14734786].
Found in complexes with one another: IFNW1, SMO [PMID 14734786].
Found in complexes with one another: IGF1, SMO [PMID 14734786].
Found in complexes with one another: IGF2, SMO [PMID 14734786].
Found in complexes with one another: IHH, SMO [PMID 14734786].
Found in complexes with one another: IL10, SMO [PMID 14734786].
Found in complexes with one another: IL11, SMO [PMID 14734786].
Found in complexes with one another: IL12A, SMO [PMID 14734786].
Found in complexes with one another: IL12B, SMO [PMID 14734786].
Found in complexes with one another: IL13, SMO [PMID 14734786].
Found in complexes with one another: IL15, SMO [PMID 14734786].
Found in complexes with one another: IL16, SMO [PMID 14734786].
Found in complexes with one another: IL17A, SMO [PMID 14734786].
Found in complexes with one another: IL18, SMO [PMID 14734786].
Found in complexes with one another: IL1A, SMO [PMID 14734786].
Found in complexes with one another: IL1B, SMO [PMID 14734786].
Found in complexes with one another: IL3, SMO [PMID 14734786].
Found in complexes with one another: IL4, SMO [PMID 14734786].
Found in complexes with one another: IL5, SMO [PMID 14734786].
Found in complexes with one another: IL6, SMO [PMID 14734786].
Found in complexes with one another: IL7, SMO [PMID 14734786].
Found in complexes with one another: IL9, SMO [PMID 14734786].
Found in complexes with one another: INHA, SMO [PMID 14734786].
Found in complexes with one another: INHBA, SMO [PMID 14734786].
Found in complexes with one another: INHBB, SMO [PMID 14734786].
Found in complexes with one another: INHBC, SMO [PMID 14734786].
Found in complexes with one another: INHBE, SMO [PMID 14734786].
Found in complexes with one another: INS, SMO [PMID 14734786].
Found in complexes with one another: JAG1, SMO [PMID 14734786].
Found in complexes with one another: JAG2, SMO [PMID 14734786].
Found in complexes with one another: KITLG, SMO [PMID 14734786].
Found in complexes with one another: KNG1, SMO [PMID 14734786].
Found in complexes with one another: LEP, SMO [PMID 14734786].
Found in complexes with one another: LHB, SMO [PMID 14734786].
Found in complexes with one another: LIF, SMO [PMID 14734786].
Found in complexes with one another: LTA, SMO [PMID 14734786].
Found in complexes with one another: MLN, SMO [PMID 14734786].
Found in complexes with one another: MSTN, SMO [PMID 14734786].
Found in complexes with one another: NDP, SMO [PMID 14734786].
Found in complexes with one another: NGF, SMO [PMID 14734786].
Found in complexes with one another: NODAL, SMO [PMID 14734786].
Found in complexes with one another: NPPA, SMO [PMID 14734786].
Found in complexes with one another: NPY, SMO [PMID 14734786].
Found in complexes with one another: NRG1, SMO [PMID 14734786].
Found in complexes with one another: NRG2, SMO [PMID 14734786].
Found in complexes with one another: NRG3, SMO [PMID 14734786].
Found in complexes with one another: NRG4, SMO [PMID 14734786].
Found in complexes with one another: NTF3, SMO [PMID 14734786].
Found in complexes with one another: NTF4, SMO [PMID 14734786].
Found in complexes with one another: OXT, SMO [PMID 14734786].
Found in complexes with one another: PDGFA, SMO [PMID 14734786].
Found in complexes with one another: PDGFB, SMO [PMID 14734786].
Found in complexes with one another: POMC, SMO [PMID 14734786].
Found in complexes with one another: PPY, SMO [PMID 14734786].
Found in complexes with one another: PRL, SMO [PMID 14734786].
Found in complexes with one another: PRLH, SMO [PMID 14734786].
Found in complexes with one another: PYY, SMO [PMID 14734786].
Found in complexes with one another: SCT, SMO [PMID 14734786].
Found in complexes with one another: SHH, SMO [PMID 14734786].
Found in complexes with one another: SMO, SST [PMID 14734786].
Found in complexes with one another: SMO, TAC1 [PMID 14734786].
Found in complexes with one another: SMO, TAC3 [PMID 14734786].
Found in complexes with one another: SMO, TGFA [PMID 14734786].
Found in complexes with one another: SMO, TGFB1 [PMID 14734786].
Found in complexes with one another: SMO, TGFB2 [PMID 14734786].
Found in complexes with one another: SMO, TGFB3 [PMID 14734786].
Found in complexes with one another: SMO, THPO [PMID 14734786].
Found in complexes with one another: SMO, TNF [PMID 14734786].
Found in complexes with one another: SMO, TNFSF10 [PMID 14734786].
Found in complexes with one another: SMO, TRH [PMID 14734786].
Found in complexes with one another: SMO, TSHB [PMID 14734786].
Found in complexes with one another: SMO, TXLNA [PMID 14734786].
Found in complexes with one another: SMO, VEGFA [PMID 14734786].
Found in complexes with one another: SMO, VEGFB [PMID 14734786].
Found in complexes with one another: SMO, VEGFC [PMID 14734786].
Found in complexes with one another: SMO, VEGFD [PMID 14734786].
Found in complexes with one another: SMO, VIP [PMID 14734786].
Found in complexes with one another: SMO, WNT1 [PMID 14734786].
Found in complexes with one another: SMO, WNT10A [PMID 14734786].
Found in complexes with one another: SMO, WNT10B [PMID 14734786].
Found in complexes with one another: SMO, WNT11 [PMID 14734786].
Found in complexes with one another: SMO, WNT16 [PMID 14734786].
Found in complexes with one another: SMO, WNT2 [PMID 14734786].
Found in complexes with one another: SMO, WNT2B [PMID 14734786].
Found in complexes with one another: SMO, WNT3 [PMID 14734786].
Found in complexes with one another: SMO, WNT3A [PMID 14734786].
Found in complexes with one another: SMO, WNT4 [PMID 14734786].
Found in complexes with one another: SMO, WNT5A [PMID 14734786].
Found in complexes with one another: SMO, WNT5B [PMID 14734786].
Found in complexes with one another: SMO, WNT6 [PMID 14734786].
Found in complexes with one another: SMO, WNT7A [PMID 14734786].
Found in complexes with one another: SMO, WNT7B [PMID 14734786].
Found in complexes with one another: SMO, WNT8A [PMID 14734786].
Found in complexes with one another: SMO, WNT8B [PMID 14734786].
Found in complexes with one another: SMO, WNT9A [PMID 14734786].
Found in complexes with one another: SMO, WNT9B [PMID 14734786].